CYP1A1 (Homo sapiens): relations recorded in Comparative Toxicogenomics Database (part 1 of 3)
Pathway Commons computed the links between genes from records about chemicals. Many just mean that two genes share a chemical or a treatment in the cited papers.

CYP1A1 catalyses a step that follows the step catalysed by AKR1C3 [PMID 10910964, 10975606, 11186135, 15142886, 15377160, 15507517 and 6 more]; ALDH1A1 [PMID 10874126, 27793605]; ALDH1A2 [PMID 10862743, 10874126, 12547725, 16166285, 16368932, 16818722 and 4 more]; ALDH1A3 [PMID 10874126, 16207763, 16836633, 17473173, 17526768, 18831967 and 1 more]; ALPP [PMID 1495895, 10975606]; CGB3 [PMID 10910964, 11186135, 15142886, 15377160, 15507517, 15805301 and 4 more]; CGB5 [PMID 10910964, 11186135, 15142886, 15377160, 15507517, 15805301 and 4 more]; CGB8 [PMID 10910964, 11186135, 15142886, 15377160, 15507517, 15805301 and 4 more]; CXCL8 [PMID 19879933, 28238931, 32227843]; CYP11B2 [PMID 10975606, 12783697]; CYP19A1 [PMID 9435150, 10910964, 11186135, 15142886, 15377160, 15507517 and 11 more]; CYP1B1 [PMID 15720144, 15958554, 19879933, 32227843]; CYP26A1 [PMID 10874126, 18059332]; CYP26B1 [PMID 10874126, 29379198]; CYP2C19 [PMID 9714305, 10910964, 11186135, 15142886, 15377160, 15507517 and 4 more]; CYP3A4 [PMID 2509067, 15720144, 32227843]; FSHB [PMID 10910964, 11186135, 15142886, 15377160, 15507517, 15805301 and 6 more]; HCAR2 [PMID 10874126, 16386710]; HCAR3 [PMID 10874126, 16386710]; HMOX1 [PMID 10874126, 21660147]; HSD17B1 [PMID 10910964, 11186135, 15142886, 15377160, 15507517, 15805301 and 5 more]; HSD17B12 [PMID 10910964, 11186135, 15142886, 15377160, 15507517, 15805301 and 6 more]; HSD17B2 [PMID 10910964, 11186135, 15142886, 15377160, 15507517, 15805301 and 4 more]; HSD17B3 [PMID 10975606, 17071532, 17158782]; HSD17B4 [PMID 10910964, 11186135, 15142886, 15377160, 15507517, 15805301 and 4 more].
CYP1A1 catalyses a step that follows the step catalysed by HSD17B7 [PMID 10910964, 11186135, 15142886, 15377160, 15507517, 15805301 and 4 more]; HSD3B1 [PMID 10975606, 16054388]; HSPA1A [PMID 19879933, 31730894, 32227843]; IGF2 [PMID 10910964, 11186135, 15142886, 15377160, 15507517, 15805301 and 4 more]; NFE2L2 [PMID 15885895, 31746589]; PPARG [PMID 10874126]; PTGDS [PMID 10874126, 16386710]; PTGS1 [PMID 10874126, 16386710]; RDH10 [PMID 10874126, 16982809]; SDR16C5 [PMID 10874126, 27793605]; TGFB1 [PMID 10910964, 11186135, 15142886, 15377160, 15507517, 15805301 and 4 more]; TNF [PMID 10910964, 11186135, 15142886, 15377160, 15507517, 15805301 and 4 more]; TP53 [PMID 15720144, 29471073, 32227843].
CYP1A1 catalyses a step that precedes the step catalysed by ABCA1 [PMID 20372816, 22234961]; ABCC3 [PMID 31374317, 35066093]; ABCC4 [PMID 19879933, 22155354]; ABCG1 [PMID 20372816, 22234961]; AKR1A1 [PMID 15720144, 19879933, 21910479]; AKR1B1 [PMID 19879933, 21910479]; AKR1B10 [PMID 19879933, 21910479]; AKR1C1 [PMID 19879933, 21910479]; AKR1C2 [PMID 19879933, 21910479]; AKR1C3 [PMID 19879933, 21910479]; AKR1C4 [PMID 19879933, 21910479]; APOA1 [PMID 12531903, 20056921, 22234961]; CYP1A2 [PMID 10811468, 20566340, 32198085]; CYP1B1 [PMID 15720144, 15861043, 19879933]; CYP26A1 [PMID 10874126, 12091498, 25492813]; CYP27A1 [PMID 8078928, 8443234, 8496670, 9215552, 9660774, 11408283 and 9 more]; CYP2A6 [PMID 20566340, 32198085]; CYP2C8 [PMID 28478157, 31629065]; CYP2C9 [PMID 28478157, 31629065]; CYP2D6 [PMID 28478157, 31629065]; CYP2E1 [PMID 12464242, 15576447, 19002106, 20423716, 20566340, 23628456 and 1 more]; CYP2S1 [PMID 19713358, 19879933]; CYP3A4 [PMID 2271712, 2509067, 2655891, 19460945, 19879933, 20566340 and 4 more]; FLG [PMID 30245359, 31374317]; FSHB [PMID 15781295, 18401014, 18635743, 21734263, 23254195, 25549949 and 3 more].
CYP1A1 catalyses a step that precedes the step catalysed by GPX1 [PMID 8428933, 15184668, 25061110]; GPX2 [PMID 8428933, 25061110]; GSTA1 [PMID 8886613, 9084911, 15946636, 35395335]; GSTA2 [PMID 9084911, 9877184, 15946636, 28478157, 31629065, 35395335]; GSTA4 [PMID 14727915, 28478157, 31629065, 35395335]; GSTM1 [PMID 6095330, 7826396, 8886613, 9084911, 9545290, 10973735 and 1 more]; GSTM2 [PMID 8924604, 10858281, 28478157, 31629065, 35395335]; GSTM3 [PMID 9545290, 35395335]; GSTM4 [PMID 28478157, 31629065]; GSTP1 [PMID 7826396, 8886613, 9877184, 11196146, 15231573, 16167840 and 5 more]; GSTT1 [PMID 14727918, 35395335]; GSTZ1 [PMID 1846734, 25061110, 35395335]; HSD17B2 [PMID 9706865, 16397246]; IL1B [PMID 17477947, 17669606, 35395335]; MPO [PMID 25061110, 34085520, 35395335]; NAT1 [PMID 11505221, 16167840, 17279779, 29596660]; NAT2 [PMID 12222688, 12618593, 16167840, 17279779, 18842621, 28536864 and 1 more]; NPC1 [PMID 16174794, 22234961]; NQO1 [PMID 29281794, 31629065]; NQO2 [PMID 29281794, 31629065]; PAEP [PMID 17649829, 31374317]; PTGS1 [PMID 11159734, 19879933]; PTGS2 [PMID 11159734, 19879933]; SOD1 [PMID 19243126, 25061110]; SOD2 [PMID 22429591, 25061110].
CYP1A1 catalyses a step that precedes the step catalysed by SULT1A1 [PMID 11181495, 12067565, 16167840, 17279779, 26940682, 29596660]; SULT1A2 [PMID 16167840, 17279779, 26940682]; SULT1A3 [PMID 11181495, 17279779]; UGT1A [PMID 15944213, 16167840, 17279779]; UGT1A1 [PMID 11442279, 15310245, 15769885, 15986396, 16167840, 17279779 and 2 more]; UGT1A10 [PMID 15117964, 15310245, 16167840, 17279779, 17898154, 32198085]; UGT1A3 [PMID 15117964, 15310245, 16167840, 17279779, 32198085]; UGT1A4 [PMID 15310245, 15986396, 16167840, 17279779]; UGT1A6 [PMID 11186135, 11903872, 15761113, 16023900, 17898154, 32198085]; UGT1A7 [PMID 15117964, 15310245, 15502008, 16167840, 17279779, 32198085]; UGT1A8 [PMID 15117964, 15310245, 15502008, 15986396, 16167840, 17279779 and 1 more]; UGT1A9 [PMID 11375903, 15310245, 15986396, 16023900, 16167840, 17279779 and 2 more]; UGT2A1 [PMID 19879933, 21164388]; UGT2B10 [PMID 15986396, 16167840, 17279779]; UGT2B15 [PMID 7835232, 19666078].
CYP1A1 changes the state of ABCC1 [PMID 15579473, 35395335]; ACYP1 [PMID 27156127, 31374317]; ADORA1 [PMID 19698761, 31374317]; AGO2 [PMID 26489516, 32198085]; AGR2 [PMID 20531310, 31374317]; AGT [PMID 19698761, 31374317]; AHR [PMID 11141357, 14644660, 15026081, 15276085, 16489025, 16675542 and 16 more]; AICDA [PMID 19139166, 31374317]; AKR1B1 [PMID 11306073, 35395335]; AKT1 [PMID 19435893, 19666078, 25061110, 30296409, 31374317, 34171359 and 1 more]; ALB [PMID 15288375, 15720144, 23246481, 23791970, 25061110, 26342215 and 1 more]; AMY1A [PMID 25061110, 32714076]; APP [PMID 12182891, 15276085, 16162502, 22906069, 25061110, 25211009 and 1 more]; AR [PMID 12676605, 12970580, 14565775, 14751673, 15597887, 15994348 and 12 more]; AREG [PMID 22820758, 23159501, 23548138, 29627601, 29681089]; ARF6 [PMID 27156127, 31374317]; ARNT [PMID 15276085, 16675542, 20846786, 22071320, 22235307, 24299737 and 1 more]; AS3MT [PMID 22955273, 25061110, 25349987, 27721063, 35395335]; ATF4 [PMID 24515801, 35395335]; ATF6 [PMID 19675143, 20554909, 29627601, 29681089]; ATM [PMID 25061110, 30296409]; ATP4A [PMID 27156127, 31374317]; ATP5PF [PMID 15949477, 17477947, 17669606, 35395335]; ATP7A [PMID 21242307, 25061110]; ATP7B [PMID 21242307, 25061110].
CYP1A1 changes the state of BAK1 [PMID 28189646, 29627601, 29681089]; BCL2 [PMID 17136320, 17477947, 17669606, 35395335]; BCL2L1 [PMID 28189646, 29627601, 29681089]; BECN1 [PMID 20525898, 21034808, 25061110, 31374317]; BID [PMID 12005112, 12574206, 12576300, 15276085, 15799720, 16157298 and 20 more]; BLOC1S1 [PMID 29389661, 31374317, 32088792]; BRCA1 [PMID 16417649, 16489025, 20631324, 31374317]; BRD4 [PMID 24759736, 25061110]; BRD8 [PMID 29389661, 31374317, 32088792]; BTRC [PMID 26990689, 31374317]; C2CD3 [PMID 27156127, 31374317]; C3 [PMID 22086975, 31048001]; CACNA1E [PMID 23197648, 31374317]; CACNB3 [PMID 23197648, 31374317]; CAD [PMID 16675542, 31374317]; CAPN1 [PMID 24440569, 31374317]; CARM1 [PMID 20360387, 31374317]; CASP1 [PMID 15720144, 28814068, 29627601, 29681089, 30878009, 31313453 and 5 more]; CASP3 [PMID 9706865, 9989825, 10936186, 12005112, 12140745, 12672908 and 93 more]; CASP7 [PMID 15720144, 21983885, 24515801, 25061110, 34077701, 35395335]; CASP8 [PMID 15276085, 15720144, 21167276, 21983885, 24515801, 35395335]; CASP9 [PMID 12626342, 15276085, 15720144, 15876423, 19675143, 20878536 and 15 more]; CATSPERE [PMID 27156127, 31374317]; CAV1 [PMID 21705337, 25061110, 25512378]; CAVIN1 [PMID 21705337, 25061110].
CYP1A1 changes the state of CBX3 [PMID 27156127, 31374317]; CCDC158 [PMID 27156127, 31374317]; CCDC47 [PMID 27156127, 31374317]; CCL11 [PMID 15276085, 22254182]; CCL2 [PMID 10359894, 10614622, 10919993, 17618502, 18303122, 20026096 and 12 more]; CCL21 [PMID 25061110, 33491125]; CCL25 [PMID 25061110, 33491125]; CCL26 [PMID 25061110, 33491125]; CCL5 [PMID 10359894, 10919993, 21963154, 25061110, 29627601, 29681089 and 2 more]; CCN5 [PMID 29389661, 31374317]; CCNB1 [PMID 20929267, 23296099]; CCND1 [PMID 9705214, 19838210, 31374317]; CCNE1 [PMID 23624423, 31374317]; CCNG2 [PMID 22596188, 31374317]; CD58 [PMID 27156127, 31374317]; CD59 [PMID 12361925, 17045307, 25061110]; CDC14A [PMID 27156127, 31374317]; CDH1 [PMID 18791180, 25061110]; CDH5 [PMID 24211779, 25061110]; CDK1 [PMID 20929267, 23296099]; CDK2 [PMID 9705214, 31374317]; CDK4 [PMID 9705214, 31374317]; CDKN1A [PMID 9705214, 20696891, 23684557, 25061110, 29486183, 31374317]; CDKN2A [PMID 29627601, 29681089, 31551408]; CEBPB [PMID 9378980, 17395694, 25061110, 31374317].
CYP1A1 changes the state of CHD9 [PMID 29389661, 31374317]; CHRNA3 [PMID 11711029, 31374317]; CHRNA4 [PMID 11517245, 31374317]; CHRNB2 [PMID 11517245, 31374317]; CHRNB4 [PMID 11711029, 31374317]; CLEC4E [PMID 22234961, 26296894]; CLU [PMID 21242307, 25061110]; CNOT1 [PMID 29389661, 31374317]; COG3 [PMID 27156127, 31374317]; COMT [PMID 30684530, 31374317]; CREBBP [PMID 16417649, 17872375, 19620290, 19698761, 24771768, 25088689 and 5 more]; CRP [PMID 19675143, 29627601, 29681089]; CSF2 [PMID 10051702, 10645887, 11694458, 17618502, 19460412, 20801209 and 7 more]; CSF3 [PMID 20026096, 29627601, 29681089]; CTNNB1 [PMID 24211779, 25061110, 26990689, 27156127, 30567741, 31374317 and 1 more]; CTSD [PMID 2278856, 7498097, 7909315, 8384872, 8385571, 17157789 and 3 more]; CXCL1 [PMID 23638009, 25061110, 25219656, 27377055, 28555929, 29627601 and 3 more]; CXCL12 [PMID 20549624, 31374317]; CXCL5 [PMID 25061110, 33491125]; CXCL6 [PMID 25061110, 33491125]; CXCL8 [PMID 8969274, 10051702, 10359894, 10919993, 15276085, 15337792 and 53 more]; CYC1 [PMID 27156127, 31374317]; CYCS [PMID 20525898, 25061110]; CYP1A2 [PMID 16243959, 32278787]; CYP1B1 [PMID 15276085, 19563207, 19666078, 20846786, 21053930, 22071320 and 2 more].
CYP1A1 changes the state of CYP2A6 [PMID 17646279, 31374317]; CYP2C9 [PMID 21768169, 31374317]; CYP3A4 [PMID 9047321, 18206979, 31374317, 35395335]; DEK [PMID 23071688, 31374317]; DHRS9 [PMID 20404318, 31374317]; DHX30 [PMID 29389661, 31374317]; DKK4 [PMID 25061110, 33491125]; DNAJA3 [PMID 27156127, 31374317]; DNAJB11 [PMID 27156127, 31374317]; DNMT1 [PMID 20631324, 29627601, 29681089, 31374317, 31551408, 32986415]; DNMT3A [PMID 15720144, 20426865]; DNMT3B [PMID 29627601, 29681089, 30684530, 31374317, 31551408]; DYSF [PMID 27156127, 31374317]; E2F1 [PMID 28880708, 31374317]; EDN1 [PMID 14623829, 20021702, 21795739, 25061110, 31374317]; EFHD2 [PMID 27156127, 31374317]; EFR3A [PMID 27156127, 31374317]; EGFR [PMID 19666078, 31374317, 31468104, 38230788]; EIF2S1 [PMID 27156127, 31374317]; EIF4E [PMID 9545260, 25061110]; EIF4EBP1 [PMID 9545260, 25061110]; ENAH [PMID 27156127, 31374317]; EP300 [PMID 16489025, 17395887, 23665804, 24771768, 25088689, 25725483 and 7 more]; EREG [PMID 29627601, 29681089, 29703138]; ESR1 [PMID 8858116, 9048584, 9168004, 9391166, 9439733, 9460653 and 212 more].
CYP1A1 changes the state of ESR2 [PMID 8650195, 9492041, 10619402, 10964929, 11014220, 11258963 and 63 more]; ESRRG [PMID 22935422, 31374317]; EZH2 [PMID 25088689, 29627601, 29681089, 31374317, 31551408]; FAS [PMID 19139166, 31374317]; FGF2 [PMID 8849686, 25061110, 29627601, 29681089, 31026735]; FGFR1 [PMID 8849686, 25061110]; FHL2 [PMID 15666801, 31374317]; FLNC [PMID 27156127, 31374317]; FLT1 [PMID 19828145, 31374317]; FN1 [PMID 15086456, 22086975, 25061110, 25663515]; FOS [PMID 17157789, 31374317]; FOXM1 [PMID 20208560, 31374317]; FOXO1 [PMID 21768169, 31374317]; G6PC1 [PMID 21768169, 31374317]; GAPDH [PMID 21827172, 35395335]; GH1 [PMID 15772906, 31374317]; GIPC1 [PMID 27156127, 31374317]; GLUD1 [PMID 27156127, 31374317]; GNA12 [PMID 27156127, 31374317]; GNAQ [PMID 23665804, 27156127, 29389661, 31374317, 32088792]; GNB3 [PMID 27156127, 31374317]; GNRH1 [PMID 10566683, 31374317]; GPC4 [PMID 27156127, 31374317]; GPER1 [PMID 17088055, 21300668, 25616260, 28858478, 29790728, 31374317]; GPS2 [PMID 19858209, 31374317].
CYP1A1 changes the state of GREB1 [PMID 15276085, 20068169, 20846786, 23019147, 23583297, 24299737 and 3 more]; GSDMD [PMID 15720144]; GSK3B [PMID 26990689, 31374317]; GSN [PMID 29389661, 31374317]; GSTA1 [PMID 12147362, 35395335]; GSTA3 [PMID 15454730, 15595823, 35395335]; GSTM1 [PMID 22085405, 35395335]; GSTP1 [PMID 21639118, 32198085]; GSTZ1 [PMID 9396740, 11327815, 12852784, 15173170, 35395335]; H1-3 [PMID 27156127, 31374317]; H19 [PMID 17962382, 31374317]; HDAC1 [PMID 16489025, 30684530, 31374317]; HELZ2 [PMID 29389661, 31374317, 32088792]; HMGB1 [PMID 17513788, 25061110]; HMOX1 [PMID 21552291, 25061110]; HNF4A [PMID 21768169, 31374317]; HOXA10 [PMID 15236964, 15890768, 31374317]; HOXB9 [PMID 27182052, 31374317]; HOXC6 [PMID 25725483, 31374317]; HPRT1 [PMID 7508562, 15720144, 17525473, 19879933, 22539617, 22745795 and 2 more]; HR [PMID 29389661, 31374317]; HRAS [PMID 9345283, 35395335]; HSD11B1 [PMID 25526675, 31374317]; HSD17B10 [PMID 27156127, 31374317]; HSD17B2 [PMID 21972996, 31374317].
CYP1A1 changes the state of HSDL2 [PMID 25526675, 31374317]; HSF2 [PMID 17395694, 31374317]; HSPA1A [PMID 17513788, 19675143, 25061110, 29627601, 29681089]; HSPA5 [PMID 15720144]; HSPA7 [PMID 27156127, 31374317]; HSPB1 [PMID 11174852, 19698761, 31374317]; HSPB8 [PMID 22071320, 31374317, 31614463]; HSPH1 [PMID 31374317, 31614463]; HTR1A [PMID 21990073, 31374317]; ICAM1 [PMID 15276085, 18539414, 25061110, 27137136, 28214884]; IDH3A [PMID 27156127, 31374317]; IFNG [PMID 17079650, 18214930, 19159656, 28253935, 29202419, 29627601 and 3 more]; IGF1 [PMID 15809018, 17872375, 19920132, 31374317]; IGF1R [PMID 16024245, 19815064, 23094148, 31374317]; IGF2 [PMID 16037384, 31374317]; IGFBP1 [PMID 20085912, 31374317]; IGFBP2 [PMID 15809018, 31374317]; IGFBP3 [PMID 15809018, 31374317]; IGHG1 [PMID 15288375, 26342215]; IGHG2 [PMID 15288375, 26342215]; IKBKG [PMID 25061110, 30296409]; IL10 [PMID 17618502, 18214930, 23638009, 26588473, 29627601, 29681089 and 4 more]; IL11 [PMID 20074812, 31374317]; IL12A [PMID 20130130, 31374317]; IL12B [PMID 20130130, 31374317].
CYP1A1 changes the state of IL13 [PMID 17079650, 18214930, 29627601, 29681089, 32725971, 35395335 and 1 more]; IL17A [PMID 29627601, 29681089, 31086988, 35670047]; IL18 [PMID 17630318, 18951874, 25061110, 29627601, 29681089]; IL1A [PMID 21818627, 23962744, 28341207, 29103985, 29627601, 29681089]; IL1B [PMID 15720144, 15744755, 16934544, 17618502, 18406506, 18700232 and 25 more]; IL1R1 [PMID 16354686, 25061110]; IL1RN [PMID 16934544, 31374317]; IL2 [PMID 17477947, 17669606, 22429591, 35395335]; IL22 [PMID 25061110, 33491125]; IL24 [PMID 29627601, 29681089, 29703138]; IL33 [PMID 32198085, 33887374]; IL4 [PMID 18214930, 19159656, 23618096, 29627601, 29681089, 35395335]; IL5 [PMID 26588473, 29627601, 29681089, 32725971]; IL6 [PMID 9378980, 10022265, 11216681, 12538720, 15276085, 15528032 and 75 more]; IL6ST [PMID 25061110, 33491125]; IL7 [PMID 20026096, 29627601, 29681089]; ILK [PMID 29389661, 31374317, 32088792]; INF2 [PMID 27156127, 31374317]; INHBA [PMID 17636213, 31374317]; INS [PMID 17192482, 19666078]; IRS1 [PMID 19435893, 31374317]; ITGB3BP [PMID 29389661, 31374317]; JAK1 [PMID 15276085, 18995957]; JMJD1C [PMID 29389661, 31374317]; JPT2 [PMID 27156127, 31374317].
CYP1A1 changes the state of JUN [PMID 17088408, 17395694, 19666078, 31374317, 38230788]; JUND [PMID 23019147, 31374317]; KARS1 [PMID 27156127, 31374317]; KAT2B [PMID 24771768, 31374317]; KAT5 [PMID 29389661, 31374317, 32088792]; KDM2A [PMID 29627601, 29681089, 31551408]; KEAP1 [PMID 25061110, 25742418]; KHDRBS2 [PMID 27156127, 31374317]; KLK3 [PMID 15950459, 31374317]; KLRC1 [PMID 17962382, 31374317]; KLRC3 [PMID 17395694, 31374317]; KMT2B [PMID 29389661, 31374317]; KMT2C [PMID 25088689, 25725483, 27182052, 31374317]; KMT2D [PMID 25088689, 31374317, 32088792]; KRT19 [PMID 20160136, 31374317]; KRT28 [PMID 27156127, 31374317]; KRT33B [PMID 27156127, 31374317]; L1CAM-AS1 [PMID 27156127, 31374317]; LCN2 [PMID 19698761, 27888128, 31374317, 32198085]; LCOR [PMID 23665804, 29389661, 31374317, 32088792]; LDLR [PMID 10395027, 32198085]; LHB [PMID 909588, 3299987, 16614383, 17629525, 25061110, 31374317 and 1 more]; LHX4 [PMID 31374317, 31614463]; LLGL2 [PMID 17962382, 31374317]; LMNB2 [PMID 27156127, 31374317].
CYP1A1 changes the state of LRRFIP1 [PMID 27156127, 31374317]; LYZ [PMID 29627601, 29681089, 31301536]; MAGOH [PMID 27156127, 31374317]; MAP2K7 [PMID 25061110, 28939911]; MAP3K5 [PMID 25061110, 28939911]; MAP4K3 [PMID 23019147, 31374317]; MAPK1 [PMID 19666078, 38230788]; MBD2 [PMID 20631324, 30684530, 31374317]; MDM2 [PMID 21552291, 25061110]; MED1 [PMID 15650019, 29389661, 31374317, 32088792]; MED25 [PMID 27273787, 31374317]; MEN1 [PMID 29389661, 31374317]; MGMT [PMID 29389661, 31374317]; MIF [PMID 25061110, 33491125]; MIR122 [PMID 26489516, 32112222, 32198085]; MIR34B [PMID 22113133, 31374317]; MIR885 [PMID 26489516, 32198085]; MMP1 [PMID 17157789, 19337515, 29627601, 29681089, 29731195, 31374317]; MMP2 [PMID 11929863, 15147517, 15276085, 15531749, 17477947, 17561096 and 13 more]; MMP3 [PMID 16009159, 31374317]; MMP7 [PMID 16009159, 31374317]; MMP9 [PMID 15147517, 15531749, 17015178, 20951759, 25061110, 29627601 and 5 more]; MT-ATP6 [PMID 21034808, 31374317]; MTA1 [PMID 29389661, 31374317]; MTNR1B [PMID 15720144, 35940284].
CYP1A1 changes the state of MTOR [PMID 25061110, 30296409]; MUC5AC [PMID 29627601, 29681089, 29787794]; MYC [PMID 17157789, 19698761, 23071688, 31374317]; MYD88 [PMID 16354686, 25061110]; MYH10 [PMID 16901965, 31374317]; N4BP3 [PMID 27156127, 31374317]; NCOA1 [PMID 10964929, 15236964, 15650019, 16489025, 16819505, 17135255 and 12 more]; NCOA2 [PMID 10964929, 15084758, 17395694, 17872375, 19838210, 20404318 and 7 more]; NCOA3 [PMID 15276085, 17157789, 17395694, 17872375, 17910454, 18997820 and 11 more]; NCOA6 [PMID 23665804, 29389661, 31374317, 32088792]; NCOR1 [PMID 17157789, 17872375, 19698761, 19858209, 20696891, 25725483 and 3 more]; NCOR2 [PMID 19698761, 31374317]; NDUFS3 [PMID 27156127, 31374317]; NELFB [PMID 23665804, 29389661, 31374317, 32088792]; NEMF [PMID 27156127, 31374317]; NFE2L2 [PMID 24866057, 25061110, 29486183]; NFKB1 [PMID 9378980, 9973483, 10022265, 10614622, 11961005, 12444159 and 8 more]; NFKBIA [PMID 21347231, 25061110]; NFKBIB [PMID 29389661, 31374317, 32088792]; NKD1 [PMID 17962382, 31374317]; NMNAT1 [PMID 24771768, 31374317]; NOS3 [PMID 19105596, 25061110]; NOTCH1 [PMID 19838210, 25061110, 25108166, 29627601, 29681089, 31374317 and 1 more]; NR0B1 [PMID 29389661, 31374317, 32088792]; NR0B2 [PMID 29389661, 31374317, 32088792].
CYP1A1 changes the state of NR1I2 [PMID 15650019, 15720144, 16054614, 19879933, 21291553, 22223399 and 4 more]; NR1I3 [PMID 16051528, 21768169, 22234961, 31374317]; NR3C1 [PMID 23183181, 29777833, 31374317, 32198085]; NRBF2 [PMID 29389661, 31374317]; NRIP1 [PMID 22071320, 23383871, 23665804, 29389661, 31374317, 32088792]; NSD1 [PMID 29389661, 31374317, 32088792]; NTPCR [PMID 27156127, 31374317]; P2RX4 [PMID 27156127, 31374317]; PABPN1 [PMID 27156127, 31374317]; PAK6 [PMID 29389661, 31374317, 32088792]; PAPSS1 [PMID 27156127, 31374317]; PARP1 [PMID 12005112, 14505808, 14660655, 14725611, 15228596, 15276085 and 41 more]; PCK1 [PMID 21768169, 31374317]; PDGFA [PMID 15866426, 31374317]; PDGFB [PMID 15866426, 28189646, 29627601, 29681089, 31374317]; PDK3 [PMID 27156127, 31374317]; PELP1 [PMID 23665804, 29389661, 31374317, 32088792]; PGAM4 [PMID 27156127, 31374317]; PGR [PMID 7414049, 8812239, 25752796, 31374317]; PHB2 [PMID 18997820, 31374317]; PIAS1 [PMID 15666801, 31374317]; PIK3C3 [PMID 20525898, 25061110]; PIK3CA [PMID 19666078, 38230788]; PLAT [PMID 3119194, 31374317]; PLEKHG3 [PMID 27156127, 31374317].
CYP1A1 changes the state of PNRC1 [PMID 29389661, 31374317, 32088792]; PNRC2 [PMID 23665804, 31374317]; POLR2A [PMID 25725483, 27182052, 31374317]; POU5F1 [PMID 22132214, 27551335, 31374317]; PPARA [PMID 11779144, 22234961, 29134746, 31374317]; PPARG [PMID 27137136, 33049310]; PPARGC1A [PMID 29389661, 31374317, 32088792]; PPARGC1B [PMID 29389661, 31374317]; PPP2R5A [PMID 30567741, 32198085]; PPRC1 [PMID 23665804, 29389661, 31374317, 32088792]; PRAME [PMID 23665804, 29389661, 31374317, 32088792]; PRKCE [PMID 31374317, 31614463]; PRL [PMID 3141044, 9112368, 10652244, 12030773, 15811834, 15950373 and 12 more]; PRNP [PMID 17477947, 17669606, 19697239, 35395335]; PROX1 [PMID 29389661, 31374317, 32088792]; PSME3 [PMID 27156127, 31374317]; PTGS2 [PMID 15276085, 15465334, 17395887, 17872375, 29627601, 29681089 and 1 more]; PTHLH [PMID 9790998, 31374317]; PTK2 [PMID 9860891, 11181820, 11329530, 11335189, 11583108, 11681415 and 143 more]; PUF60 [PMID 27156127, 31374317]; RABEP1 [PMID 27156127, 31374317]; RARB [PMID 15720144, 20426865]; RARG [PMID 10874126, 30639747]; RB1 [PMID 28880708, 31374317]; RBBP7 [PMID 27156127, 31374317].
CYP1A1 changes the state of RBL2 [PMID 29389661, 31374317]; RCOR1 [PMID 24771768, 31374317]; RELA [PMID 9378980, 9973483, 10022265, 10614622, 11961005, 12444159 and 11 more]; RFFL [PMID 27156127, 31374317]; RORA [PMID 21359227, 31374317]; RXRA [PMID 10874126, 11779144, 22234961, 30639747]; SCAND1 [PMID 31374317, 32088792]; SELE [PMID 25061110, 27137136, 28214884]; SEMG1 [PMID 27156127, 31374317]; SERPINB9 [PMID 14617632, 31374317]; SF1 [PMID 27156127, 31374317]; SHBG [PMID 15081833, 15556074, 25349334, 31374317]; SHC1 [PMID 16024245, 23094148, 31374317]; SIN3A [PMID 19620290, 31374317]; SIRT1 [PMID 24771768, 25061110, 25512378, 31374317, 35395335]; SIRT2 [PMID 24771768, 31374317]; SLC25A1 [PMID 27156127, 31374317]; SLC30A9 [PMID 23665804, 29389661, 31374317]; SMC4 [PMID 27156127, 31374317]; SMPDL3B [PMID 27156127, 31374317]; SMYD1 [PMID 27156127, 31374317]; SNCA [PMID 19666078, 27425033]; SNRPF [PMID 27156127, 31374317]; SOCS3 [PMID 16055089, 31374317]; SOD1 [PMID 15096637, 15620721, 24038040, 25061110, 28919358, 31162603 and 2 more].
CYP1A1 changes the state of SORBS1 [PMID 27156127, 31374317]; SP1 [PMID 16675542, 17088408, 19105596, 23733894, 25061110, 31374317]; SPAG1 [PMID 27156127, 31374317]; SPATA13 [PMID 17962382, 31374317]; SPP1 [PMID 25061110, 33491125]; SPTB [PMID 27156127, 31374317]; SRA1 [PMID 31374317, 34499926]; SRC [PMID 19666078, 31374317, 31468104, 38230788]; SREBF1 [PMID 22234961, 27324795]; SREBF2 [PMID 18032389, 22234961, 25061110, 27324795]; SRPRB [PMID 27156127, 31374317]; STAT3 [PMID 15276085, 18995957]; STUB1 [PMID 16037132, 31374317]; SULT1E1 [PMID 23959441, 31374317]; TET1 [PMID 29627601, 29681089, 31551408]; TFF1 [PMID 8168101, 14617632, 16972788, 17157789, 17872378, 19698761 and 10 more]; TFF2 [PMID 20696891, 31374317]; TGFA [PMID 22820758, 24555532, 29627601, 29681089]; TGFB1 [PMID 11216681, 15744755, 16403803, 29627601, 29681089, 31374317]; TGFB1I1 [PMID 29389661, 31374317]; THEM6 [PMID 27156127, 31374317]; THRA [PMID 27137136, 33049310]; THRAP3 [PMID 27156127, 31374317]; THRB [PMID 16243959, 18584933, 27137136, 33049310]; TIMP1 [PMID 29627601, 29681089, 29716632, 31743964].